Pathway: L-histidine biosynthesis
Organism: Chloroflexus aurantiacus (strain ATCC 29366 / DSM 635 / J-10-fl)

Class: Amino-acid biosynthesis

Sub-pathway: L-histidine from 5-phospho-alpha-D-ribose 1-diphosphate
Step 4 of 9: 1-(5-phosphoribosyl)-5-[(5-phosphoribosylamino)methylideneamino] imidazole-4-carboxamide isomerase, gene hisA (Caur_0344), UniProt A9WD26, EC 5.3.1.16
  1-(5-phospho-beta-D-ribosyl)-5-[(5-phospho-beta-D-ribosylamino)methylideneamino]imidazole-4-carboxamide = 5-[(5-phospho-1-deoxy-D-ribulos-1-ylimino)methylamino]-1-(5-phospho-beta-D-ribosyl)imidazole-4-carboxamide [RHEA:15469]
  Location: Cytoplasm
  Evidence for the pathway: by sequence model
Step 5 of 9: Imidazole glycerol phosphate synthase subunit HisF, gene hisF (Caur_1830), UniProt A9WD80, EC 4.3.2.10
  5-[(5-phospho-1-deoxy-D-ribulos-1-ylimino)methylamino]-1-(5-phospho-beta-D-ribosyl)imidazole-4-carboxamide + L-glutamine = D-erythro-1-(imidazol-4-yl)glycerol 3-phosphate + 5-amino-1-(5-phospho-beta-D-ribosyl)imidazole-4-carboxamide + L-glutamate + H(+) [RHEA:24793]
  Location: Cytoplasm
  Function: IGPS catalyzes the conversion of PRFAR and glutamine to IGP, AICAR and glutamate. The HisF subunit catalyzes the cyclization activity that produces IGP and AICAR from PRFAR using the ammonia provided by the HisH subunit.
  Evidence for the pathway: by sequence model
Step 5 of 9: Imidazole glycerol phosphate synthase subunit HisH, gene hisH (Caur_0343), UniProt A9WD25, EC 4.3.2.10, 3.5.1.2
  5-[(5-phospho-1-deoxy-D-ribulos-1-ylimino)methylamino]-1-(5-phospho-beta-D-ribosyl)imidazole-4-carboxamide + L-glutamine = D-erythro-1-(imidazol-4-yl)glycerol 3-phosphate + 5-amino-1-(5-phospho-beta-D-ribosyl)imidazole-4-carboxamide + L-glutamate + H(+) [RHEA:24793]
  L-glutamine + H2O = L-glutamate + NH4(+) [RHEA:15889]
  Location: Cytoplasm
  Evidence for the pathway: by sequence model
Step 6 of 9: Imidazoleglycerol-phosphate dehydratase, gene hisB (Caur_1935), UniProt A9WDZ1, EC 4.2.1.19
  D-erythro-1-(imidazol-4-yl)glycerol 3-phosphate = 3-(imidazol-4-yl)-2-oxopropyl phosphate + H2O [RHEA:11040]
  Location: Cytoplasm
  Evidence for the pathway: by sequence model
